Causal activity model. Organism: Mus musculus.

1. phosphorylase kinase activity, enabled by Phkg1 [mutant phenotype: PMID 28725458]
   occurs in: cytosol
   part of: biological regulation [PMID 25340394]
   directly positively regulates (+) step 2 (Pygb glycogen phosphorylase activity)
2. glycogen phosphorylase activity, enabled by Pygb [direct assay: PMID 32446205]
   occurs in: cytosol
   part of: glycogen catabolic process [PMID 32446205]
   provides input for step 3 (Agl 4-alpha-glucanotransferase activity); step 7 (Pgm1 phosphoglucomutase activity); step 6 (Pgm2 phosphoglucomutase activity)
3. 4-alpha-glucanotransferase activity, enabled by Agl [mutant phenotype: PMID 24613482]
   occurs in: cytosol [PMID 24613482]
   part of: glycogen catabolic process [PMID 24613482]
   provides input for step 4 (Agl amylo-alpha-1,6-glucosidase activity)
4. amylo-alpha-1,6-glucosidase activity, enabled by Agl [mutant phenotype: PMID 24613482, PMID 25092169]
   occurs in: cytosol [PMID 24613482]
   part of: glycogen catabolic process [PMID 24613482, PMID 25092169]
   provides input for step 5 (Pygb glycogen phosphorylase activity)
5. glycogen phosphorylase activity, enabled by Pygb [direct assay: PMID 32446205]
   occurs in: cytosol
   part of: glycogen catabolic process [PMID 32446205]
   provides input for step 7 (Pgm1 phosphoglucomutase activity); step 6 (Pgm2 phosphoglucomutase activity)
6. phosphoglucomutase activity, enabled by Pgm2 [direct assay: PMID 4646763]
   occurs in: cytosol
   output: alpha-D-glucose 6-phosphate(2-) [PMID 4646763]
   part of: glycogen catabolic process [PMID 927504]
7. phosphoglucomutase activity, enabled by Pgm1 [direct assay: PMID 4646763]
   occurs in: cytosol
   output: alpha-D-glucose 6-phosphate(2-) [PMID 4646763]
   part of: glycogen catabolic process [PMID 28882528]
8. biological regulation
   positively regulates (+) glycogen catabolic process [sequence orthology: PMID 25340394]

Gene products: Agl, Pgm1, Pgm2, Phkg1, Pygb

Model: Positive regulation of glycogen catabolic process 2 (Mouse)